Reaction: ((IFNRJ2_activated)(SHP2)(SOCS1)(STAT1)) <-> SOCS1 + ((IFNRJ2_activated)(SHP2)(STAT1)) (SABIO-RK)

Mus musculus: enzyme, Cntfr (O88507), Jak1 (P52332), Ifna1 (P01572), Ptpn11 (P35235), Stat1 (P42225), Socs1 (O35716), Cntfr (O88507), Jak1 (P52332), Ifna1 (P01572), Ptpn11 (P35235), Socs1 (O35716), Stat1 (P42225). Source: Control mechanism of JAK/STAT signal transduction pathway (PMID 12527385).
  - ((IFNRJ2_activated)(SHP2)(SOCS1)(STAT1)) + IFNRJ2_activated + ((IFNRJ2_activated)(SHP2)(SOCS1)(STAT1)) => ((IFNRJ2_activated)(SHP2)(STAT1)) + ((IFNRJ2_activated)(SHP2)(STAT1)) + IFNRJ2_activated + SOCS1; tissue liver; unimolecular rate constant 0.0005 s^-1